MNXR205558: reaction in the MetaNetX namespace

Reaction: 38 L-alanine + 37 L-leucine + 10 L-histidine + 5 L-asparagine + 26 L-proline + 14 L-lysine + 14 L-aspartate + 10 L-threonine + 20 L-valine + 28 glycine + 7 L-glutamine + 162 ADP + 6 L-isoleucine + 25 L-serine + 6 L-cysteine + 14 L-methionine + 23 L-arginine + 15 L-glutamate + 3 L-tryptophan + 10 L-phenylalanine + 14 L-tyrosine + 162 phosphate = Apocytochrome-C + 162 ATP + 162 H2O
Not balanced or not checked.
Compounds:
- L-alanine (MNXM1105732; chebi:57972), C3H7NO2, charge 0, SMILES C[C@H]([NH3+])C(=O)[O-]
- L-leucine (MNXM1106761; chebi:57427), C6H13NO2, charge 0, SMILES CC(C)C[C@H]([NH3+])C(=O)[O-]
- L-histidine (MNXM1107769; chebi:57595), C6H9N3O2, charge 0, SMILES [NH3+][C@@H](CC1=CNC=N1)C(=O)[O-]
- L-asparagine (MNXM1107821; chebi:58048), C4H8N2O3, charge 0, SMILES NC(=O)C[C@H]([NH3+])C(=O)[O-]
- L-proline (MNXM114; chebi:60039), C5H9NO2, charge 0, SMILES O=C([O-])[C@@H]1CCC[NH2+]1
- L-lysine (MNXM1364268; chebi:32551), C6H15N2O2, charge 1, SMILES [NH3+]CCCC[C@H]([NH3+])C(=O)[O-]
- L-aspartate (MNXM1364497; chebi:29991), C4H6NO4, charge -1, SMILES [NH3+][C@@H](CC(=O)[O-])C(=O)[O-]
- L-threonine (MNXM142; chebi:57926), C4H9NO3, charge 0, SMILES C[C@@H](O)[C@H]([NH3+])C(=O)[O-]
- L-valine (MNXM199; chebi:57762), C5H11NO2, charge 0, SMILES CC(C)[C@H]([NH3+])C(=O)[O-]
- glycine (MNXM29; chebi:57305), C2H5NO2, charge 0, SMILES [NH3+]CC(=O)[O-]
- L-glutamine (MNXM37; chebi:58359), C5H10N2O3, charge 0, SMILES NC(=O)CC[C@H]([NH3+])C(=O)[O-]
- ADP (MNXM40333; chebi:456216), C10H12N5O10P2, charge -3, SMILES NC1=NC=NC2=C1N=CN2[C@@H]1O[C@H](COP(=O)([O-])OP(=O)([O-])[O-])[C@@H](O)[C@H]1O
- L-isoleucine (MNXM728337; chebi:58045), C6H13NO2, charge 0, SMILES CC[C@H](C)[C@H]([NH3+])C(=O)[O-]
- L-serine (MNXM737787; chebi:33384), C3H7NO3, charge 0, SMILES [NH3+][C@@H](CO)C(=O)[O-]
- L-cysteine (MNXM738068; chebi:35235), C3H7NO2S, charge 0, SMILES [NH3+][C@@H](CS)C(=O)[O-]
- L-methionine (MNXM738804; chebi:57844), C5H11NO2S, charge 0, SMILES CSCC[C@H]([NH3+])C(=O)[O-]
- L-arginine (MNXM739527; chebi:32682), C6H15N4O2, charge 1, SMILES NC(=[NH2+])NCCC[C@H]([NH3+])C(=O)[O-]
- L-glutamate (MNXM741173; chebi:29985), C5H8NO4, charge -1, SMILES [NH3+][C@@H](CCC(=O)[O-])C(=O)[O-]
- L-tryptophan (MNXM741553; chebi:57912), C11H12N2O2, charge 0, SMILES [NH3+][C@@H](CC1=CNC2=C1C=CC=C2)C(=O)[O-]
- L-phenylalanine (MNXM741664; chebi:58095), C9H11NO2, charge 0, SMILES [NH3+][C@@H](CC1=CC=CC=C1)C(=O)[O-]
- L-tyrosine (MNXM76; chebi:58315), C9H11NO3, charge 0, SMILES [NH3+][C@@H](CC1=CC=C(O)C=C1)C(=O)[O-]
- phosphate (MNXM9; chebi:43474), HO4P, charge -2, SMILES [H]OP(=O)([O-])[O-]
- Apocytochrome-C (MNXM1563751; vmhM:M01358), C8H12N4O4S2*4, charge 0, SMILES [*]NC(=O)[C@H](CS)NC([*])=O.[*]NC(=O)[C@H](CS)NC([*])=O
- ATP (MNXM3; chebi:30616), C10H12N5O13P3, charge -4, SMILES NC1=NC=NC2=C1N=CN2[C@@H]1O[C@H](COP(=O)([O-])OP(=O)([O-])OP(=O)([O-])[O-])[C@@H](O)[C@H]1O
- H2O (WATER; mnx:WATER), H2O, charge 0, SMILES [H]O[H]

The same reaction in each source database:
- VMH HMR_5287: 162 Water + 162 ATP + Apocytochrome-C => 162 hydrogenphosphate + 38 L-alanine + 15 L-glutamate + 28 Glycine + 26 L-proline + 6 L-isoleucine + 162 ADP + 10 L-threonine + 23 L-arginine + 5 L-asparagine + 14 L-aspartate + 6 L-cysteine + 7 L-glutamine + 10 L-histidine + 37 L-leucine + 14 L-lysine + 14 L-methionine + 10 L-phenylalanine + 25 L-serine + 3 L-tryptophan + 14 L-tyrosine + 20 L-valine
